BioRuby shell example of fetching a KEGG graph using BioRuby's KEGG API (Kanehisa et al., )
BioRuby: bioinformatics software for the Ruby programming language. Naohisa Goto, et al. Bioinformatics. 2010 Oct 15;26(20):2617-2619. PMC2951089, F1

BioRuby shell example of fetching a KEGG graph using BioRuby's KEGG API (Kanehisa et al., ). After installing BioRuby, the ‘bioruby’ command starts the interactive shell. With the bfind command, the KEGG MODULE database is queried for entries involved in the metabolic ‘cytrate cycle’ or tricarboxylic acid cycle. The purple and blue colours, in input and output, reflect two modules in the carbon oxidation pathway. The user loads and confirms entries by using flatparse and pathways commands. Next, KEGG ORTHOLOGY database IDs are fetched and the colours are assigned to enzymes in each module. Finally, KEGG generates the coloured image of the ‘cytrate cycle’ pathway and the image is saved locally.
